a 1,3-diacylglycerol (cpd39880) in ModelSEED biochemistry

formula C5H6O5R2, charge 0; SMILES *C(=O)OCC(O)COC(*)=O

Synonyms: 1,3-diacylglycerols; 1,3-diglyceride; 1,3-diglycerides

ChEBI 47777

Formed in:
- H2O + a triacylglycerol <=> Carboxylic acid + a 1,3-diacylglycerol (rxn50820)
Consumed in:
- Glyceride + a 1,3-diacylglycerol <=> Glycerol + a triacylglycerol (rxn51917)
- H2O + a 1,3-diacylglycerol <=> Carboxylic acid + 3-acyl-sn-glycerol (rxn51984)
- C26-CoA + a 1,3-diacylglycerol <=> CoA + a triacylglycerol (rxn56474)